Automatic matches of the figure's words to Homo sapiens gene names (unchecked): HT, PTGDS, PGD, AMBP
Automatic matches of the figure's words to Mus musculus gene names (unchecked): Ht, Ptgds, Pgd, Ambp, H9

Caption: ERβ/Ptgds signalling pathway imbalance disrupting renal lipid metabolism and continues influencing ‘hypothalamus-uterus-kidney axis’ (HUK axis) function. During ovary failure, a significant downregulation of ERβ (green bubble) leads to PTGDS overexpression (green helix shape) due to persistent releasing ‘estrogen secretion’ instruction from hypothalamus after ovary failure. We call this ‘fake – immunity’. This would further activate the generation of PGD2 and its derivatives (orange bubbles, each compound represent by blue hexagon shape) in renal cells (yellow cell structure), and inhibit them exert into body fluid circulation through the autocrine and paracrine pathways to reach other intracellular targets (serum: light pink colour; urine: light yellow colour). Therefore, extensively accumulation of these Ptgds regulated metabolites promote kidney lipid toxicity progression (cytoskeleton destruction, grey blue colour part in left panel), then kidney microenvironments disturbance occurs; consequently, inhibition of Ptgds transmission along the ‘hypothalamus-uterus-kidney axis’ result in its decreased expression in hypothalamus neurocyte (green cell structure). The artwork material from SMART SERVIER MEDICAL ART (Free download, https://smart.servier.com).
Paper: ER-depletion lowering the 'hypothalamus-uterus-kidney' axis functions by perturbing the renal ERβ/Ptgds signalling pathway. Yan-Ru Liu, et al. Aging (Albany NY). 2019 Nov 15;11(21):9500-9529. PMC6874469, F5
Pathway figure: ERB/Ptgds signalling pathway imbalance disrupting renal lipid metabolism and continues influencing ‘hypothalamus-uterus-kidney axis’ (HUK axis) function
